# PU.1-associated protein complex

Organism: Mus musculus
Source: CORUM
Purification: affinity chromatography technologies
Reference: PMID 14647463

Subunits (5):
- H2bc1 (H2B clustered histone 1): Histone H2B type 1-A 
- Spi1 (Spi-1 proto-oncogene): Transcription factor PU.1
- Ceacam1 (CEA cell adhesion molecule 1): Carcinoembryonic antigen-related cell adhesion molecule 1 
- Mecp2 (methyl CpG binding protein 2): Methyl-CpG-binding protein 2
- Nucleolin (nucleolin multifunctional protein): Nucleolin

Functions: regulation of RNA biosynthetic process; regulation of transcription, DNA-templated; DNA binding; nucleus
